Pathway figure: Leukemia-cell intrinsic and extrinsic factors influencing natural killer (NK) cell function
Paper: The More, The Better: “Do the Right Thing” For Natural Killer Immunotherapy in Acute Myeloid Leukemia. Sarah Parisi, et al. Front Immunol. 2017;8:1330. PMC5653691, F1
Possible Homo sapiens genes, matched automatically to the figure's text: NCR2, KLRK1, TGFB1, TGFB3, NCR3, MSC, IL10, TGFB2, GEM

Caption: Leukemia-cell intrinsic and extrinsic factors influencing natural killer (NK) cell function. NK cells are able to recognize acute myeloid leukemia (AML) blasts in a major histocompatibility complex-unrestricted manner inducing cell lysis through perforin/granzyme pathway. Within tumor microenvironment, regulatory T lymphocytes and MSCs play a role in inhibiting NK cell-mediated proliferation and cytotoxic function via the production of soluble factors, such as interleukin (IL)-10, transforming growth factor (TGF)-β, and indoleamine 2,3-dioxygenase (IDO), thus resulting in the downregulation of activating receptors (NKp30, NK944, and NKG2D) and in the upregulation of inhibitory receptors. Similar evasion mechanisms have been described as a consequence of a direct effect from AML cells on NK cells.
